Reaction: Extracellular lipopolysaccharide group O:17 with a short O antigen polysaccharide + undecaprenyl diphosphate = Periplasmic O antigen group O:17 polysaccharide with a short chain length (15 repeat units) + Core oligosaccharide lipid A
Not balanced or not checked.
Compounds:
- Extracellular lipopolysaccharide group O:17 with a short O antigen polysaccharide (MNXM1092088; biggM:LPS17_ST)
- undecaprenyl diphosphate (MNXM1364680; chebi:53042), C55H92O7P2, charge 0, SMILES CC(C)=CCCC(C)=CCCC(C)=CCCC(C)=CCCC(C)=CCCC(C)=CCCC(C)=CCCC(C)=CCCC(C)=CCCC(C)=CCCC(C)=CCOP(=O)(O)OP(=O)(O)O
- Periplasmic O antigen group O:17 polysaccharide with a short chain length (15 repeat units) (MNXM1092296; biggM:OA17_ST)
- Core oligosaccharide lipid A (MNXM47647; biggM:colipa), C176H307N2O100P4, charge -7, SMILES CCCCCCCCCCCCCC(=O)OC(CCCCCCCCCCC)CC(=O)OC1C(NC(=O)CC(CCCCCCCCCCC)OC(=O)CCCCCCCCCCC)C(OCC2OC(OP(=O)([O-])O)C(NC(=O)CC(O)CCCCCCCCCCC)C(OC(=O)CC(O)CCCCCCCCCCC)C2O)OC(COC2(C(=O)[O-])CC(OC3(C(=O)[O-])CC(OC4(C(=O)[O-])CC(O)C(O)C(C(O)CO)O4)C(OC4OC(C)C(O)C(O)C4O)C(C(O)CO)O3)C(OC3OC(C(O)CO)C(OP(=O)([O-])O)C(OC4OC(C(O)COC5OC(C(O)CO)C(O)C(O)C5O)C(OP(=O)([O-])O)C(OC5OC(COC6OC(CO)C(O)C(O)C6O)C(O)C(OC6OC(CO)C(O)C(O)C6OC6OC(COC7OC(C(O)CO)C(O)C(O)C7O)C(O)C(O)C6O)C5O)C4O)C3O)C(C(O)CO)O2)C1OP(=O)([O-])O

The same reaction in each source database:
- BiGG: H+ + Undecaprenyl diphosphate + Extracellular lipopolysaccharide group O:17 with a short O antigen polysaccharide = Core oligosaccharide lipid A + Periplasmic O antigen group O:17 polysaccharide with a short chain length (15 repeat units)

Names: Short O-antigen polysaccharide consisting of 15 repeat units group O:17 to lipopolysaccharide ligase

Source identifiers: BiGG OA17LST
MetaNetX MNXR159851
